BCH1 (SGD:S000004850)
Organism: Saccharomyces cerevisiae S288C
Type: Gene Ontology causal activity model

Annotated activities:
- BCH1 acts in chitin biosynthetic process [physical interaction: PMID 16498409]
- BCH1 acts in Golgi to plasma membrane transport [genetic interaction: PMID 16498409]
- BCH1 has small GTPase binding; input ARF1 [physical interaction: PMID 16498409]
Other statements:
- BCH1 (part of exomer complex) [direct assay: PMID 17000877]